MNXR135362: zeta-carotene desaturase (ZDS1) / carotene 7,8-desaturase

Reaction: gamma-carotene + AH2 + H2 = A + beta-zeacarotene
Not balanced or not checked.
EC numbers: 1.14.99.30 (Transferred entry: 1.3.5.6)

The same reaction in each source database:
- ModelSEED rxn06794 (zeta-carotene desaturase (ZDS1) / carotene 7,8-desaturase; R_R04803_c): beta-Zeacarotene + A = gamma-Carotene + AH2 + H2
